Curated model of A. baumannii ATCC 19606 (BioModels MODEL2406250008): Pantothenate and CoA biosynthesis; rn01100 Metabolic pathways; rn01110 Biosynthesis of secondary metabolites
Organism: Acinetobacter baumannii ATCC 19606 = CIP 70.34 = JCM 6841
2 reactions and 1 gene.

1. 5,10-Methylenetetrahydrofolate:3-methyl-2-oxobutanoate hydroxymethyltransferase, EC 2.1.2.11
   3-Methyl-2-oxobutanoic acid + 5,10-Methylenetetrahydrofolate → 2-Dehydropantoate + Tetrahydrofolate  (cytoplasm)
   Genes: PROKKA_00557

2. (R)-Pantoate:NADP+ 2-oxidoreductase, EC 1.1.1.169
   2-Dehydropantoate + NADPH + H+ → NADP+ + (R)-Pantoate  (cytoplasm)